Targets of PDR3
Saccharomyces cerevisiae S288C, Saccharomyces Genome Database

Regulator gene: YBL005W, drug-responsive transcription factor PDR3

Activated targets (2):
- SNQ2 (YDR011W), ATP-binding cassette transporter SNQ2: Northern assay
- OSI1 (YKL071W), Osi1p: cellular response to aldehyde
